Pathway figure: Signaling pathways of TRIAD
Paper: The hnRNP-Htt axis regulates necrotic cell death induced by transcriptional repression through impaired RNA splicing. Y Mao, et al. Cell Death Dis. 2016 Apr;7(4):e2207. PMC4855646, Figure 9
Possible Homo sapiens genes, matched automatically to the figure's text: HNRNPA2B1, HNRNPAB, HTT, PLK1

Caption: Signaling pathways of TRIAD. Hypothetical signaling pathways of TRIAD expected from the results in this study. Arrows indicate the effect of AMA. Question mark indicates the pathway without sufficient supporting results in this study
